Fluorobenzoate degradation (pathway)

ModelSEED model template for fungi. Each reaction is followed by the functional roles that bring it into a model.

ATP + CoA + 4-Chlorobenzoate <=> PPi + AMP + 4-Chlorobenzoyl-CoA (rxn02764; conditional)
NADP + Cl- + 4-Chlorobenzoyl-CoA <=> NADPH + 2,4-Dichlorobenzoyl-CoA (rxn03588; conditional)
ATP + CoA + 2,4-Dichlorobenzoate <=> PPi + AMP + 2,4-Dichlorobenzoyl-CoA (rxn03751; conditional)
NADH + O2 + H+ + 2-Chlorobenzoate <=> NAD + CO2 + Catechol + Cl- (rxn05924; conditional)
NADH + 2-Bromomaleylacetate <=> NAD + HBr + Maleylacetate (rxn07595; conditional)
NADH + O2 + H+ + 2-Fluorobenzoate <=> NAD + 2-Fluorocyclohexadiene-cis,cis-1,2-diol-1-carboxylate (rxn07889; conditional)
NADH + O2 + H+ + 2-Fluorobenzoate <=> NAD + 6-Fluorocyclohexadiene-cis,cis-1,2-diol-1-carboxylate (rxn07890; conditional)
NADH + O2 + H+ + Fluorobenzene <=> NAD + 4-Fluorocyclohexadiene-cis,cis-1,2-diol (rxn07892; conditional)
NAD + 4-Fluorocyclohexadiene-cis,cis-1,2-diol <=> NADH + H+ + 4-Fluorocatechol (rxn07894; conditional)
O2 + 4-Fluorocatechol <=> 2 H+ + 3-Fluoro-cis,cis-muconate (rxn07903; conditional)
  requires: catechol 1,2-dioxygenase (EC 1.13.11.1)
H+ + 3-Fluoro-cis,cis-muconate <=> 4-Fluoromuconolactone (rxn07904; conditional)
H2O + 4-Fluoromuconolactone <=> 2 H+ + F- + Maleylacetate (rxn07909; conditional)
H2O + 4-Fluorobenzoyl-CoA <=> H+ + F- + 4-Hydroxybenzoyl-CoA (rxn07906; conditional)
ATP + CoA + 4-Fluorobenzoate <=> PPi + AMP + 4-Fluorobenzoyl-CoA (rxn07905; conditional)
NADH + O2 + H+ + Fluorobenzene <=> NAD + 1-Fluorocyclohexadiene-cis,cis-1,2-diol (rxn07893; conditional)
1-Fluorocyclohexadiene-cis,cis-1,2-diol <=> H+ + Catechol + F- (rxn07895; gapfilling)
NADH + O2 + H+ + 3-Fluorobenzoate <=> NAD + 3-Fluorocyclohexadiene-cis,cis-1,2-diol-1-carboxylate (rxn07896; conditional)
NAD + 3-Fluorocyclohexadiene-cis,cis-1,2-diol-1-carboxylate <=> NADH + CO2 + 3-Fluorocatechol (rxn07899; conditional)
O2 + 3-Fluorocatechol <=> 2 H+ + 2-Fluoro-cis,cis-muconate (rxn07902; conditional)
  requires: catechol 1,2-dioxygenase (EC 1.13.11.1)
H+ + 2-Fluoro-cis,cis-muconate <=> 5-Fluoromuconolactone (rxn07907; conditional)
H2O + 5-Fluoromuconolactone <=> 2 H+ + F- + Maleylacetate (rxn07908; conditional)
NADH + O2 + H+ + 3-Fluorobenzoate <=> NAD + 5-Fluorocyclohexadiene-cis,cis-1,2-diol-1-carboxylate (rxn07897; conditional)
NAD + 5-Fluorocyclohexadiene-cis,cis-1,2-diol-1-carboxylate <=> NADH + CO2 + 4-Fluorocatechol (rxn07900; conditional)
NADH + O2 + H+ + 4-Fluorobenzoate <=> NAD + 4-Fluorocyclohexadiene-cis,cis-1,2-diol-1-carboxylate (rxn07898; conditional)
NAD + 4-Fluorocyclohexadiene-cis,cis-1,2-diol-1-carboxylate <=> NADH + CO2 + 4-Fluorocatechol (rxn07901; conditional)
2 H2O + H+ + Bromoxynil <=> NH3 + 3,5-Dibromo-4-hydroxybenzoate (rxn03021; conditional)
2 NADPH + O2 + 3 H+ + Bromoxynil <=> H2O + 2 NADP + HCN + 2,6-Dibromohydroquinone (rxn07593; conditional)
H2O + 4-Chlorobenzoyl-CoA <=> H+ + Cl- + 4-Hydroxybenzoyl-CoA (rxn06588; conditional)
H2O + Bromoxynil <=> 3,5-Dibromo-4-hydroxybenzamide (rxn07594; conditional)
H2O + H+ + 3,5-Dibromo-4-hydroxybenzamide <=> NH3 + 3,5-Dibromo-4-hydroxybenzoate (rxn07596; conditional)